DUMP biosynthesis in Corynebacterium diphtheriae (strain ATCC 700971 / NCTC 13129 / Biotype gravis)

Class: Pyrimidine metabolism

Sub-pathway: dUMP from dCTP
Step 1 of 1: dCTP deaminase, dUMP-forming, gene dcd (DIP2142), UniProt Q6NEW7, EC 3.5.4.30
  dCTP + 2 H2O = dUMP + NH4(+) + diphosphate [RHEA:19205]
  Evidence for the pathway: by sequence model

Sub-pathway: dUMP from dCTP (dUTP route)
Step 2 of 2: Deoxyuridine 5'-triphosphate nucleotidohydrolase, gene dut (DIP1400), UniProt P61907, EC 3.6.1.23
  dUTP + H2O = dUMP + diphosphate + H(+) [RHEA:10248]
  Cofactors: Mg(2+)
  Evidence for the pathway: by sequence model
